Reaction: L-lysine (MNXM1364268) [side 1] + L-tyrosine (MNXM76) [side 2] = L-lysine (MNXM1364268) [side 2] + L-tyrosine (MNXM76) [side 1]
Mass and charge balanced. Transport between compartments.
Compounds:
- L-lysine (MNXM1364268; chebi:32551), C6H15N2O2, charge 1, SMILES [NH3+]CCCC[C@H]([NH3+])C(=O)[O-]
- L-tyrosine (MNXM76; chebi:58315), C9H11NO3, charge 0, SMILES [NH3+][C@@H](CC1=CC=C(O)C=C1)C(=O)[O-]

The same reaction in each source database:
- BiGG: L-Lysine [cytosol] + L-Tyrosine [extracellular] = L-Tyrosine [cytosol] + L-Lysine [extracellular]
- VMH: L-lysine [extracellular] + L-tyrosine [cytosol] => L-lysine [cytosol] + L-tyrosine [extracellular]

Names: Amino Acid-Polyamine-Organocation (APC)
EC numbers: 2.A.3.8.15
Source identifiers: BiGG r1999, VMH r1999
MetaNetX MNXR105910
